2,2-(2-chlorophenyl-4'-chlorophenyl)-1,1-dichloroethene
Oryctolagus cuniculus, Comparative Toxicogenomics Database, MeSH C054919

Interactions in context:
- 2,2-(2-chlorophenyl-4'-chlorophenyl)-1,1-dichloroethene promotes the reaction [Ryanodine binds to RYR1 protein] (PMID 31127943)
